Progesterone Receptors (PR) Mediate STAT Actions: PR and Prolactin Receptor Signaling Crosstalk in Breast Cancer Models
Progesterone Receptors (PR) Mediate STAT Actions: PR and Prolactin Receptor Signaling Crosstalk in Breast Cancer Models. Katherine A. Leehy, et al. J Steroid Biochem Mol Biol. ;176:88-93. PMC5653461, F1

Prolactin and progesterone are important regulators of STAT proteins. Prolactin-induced activation of PRLR triggers several signaling cascades. For example, signaling to JAK2 kinase activates STAT5. Activation of the MAPK pathway can also lead to activation of STATs through PRLR. Progestin-induced activation of PR leads to activation of PR genes that include the downstream components of the PRLR signaling pathway (e.g. STAT5a). In addition, progesterone enhances prolactin-mediated stimulation of STAT activation in part through the JAK2 and MAPK pathways. Progesterone-induced activation of c-Src also provides a hormone-induced input to PRLR (i.e. via STAT phosphorylation) signaling.

Possible Homo sapiens genes, matched automatically to the figure's text: PRLR, JAK2, WNT1
